One subsystem of iECW_1372, a genome-scale metabolic model of Escherichia coli W: 199 reactions and 181 genes.

- 3-hydroxycinnamic acid + H+ + NADH + O2 -> 2,3-dihydroxicinnamic acid + H2O + NAD+ in the cytosol. 3-hydroxycinnamate hydroxylase (EC 1.14.13.127), encoded by mhpA [ECW_m0425].
- 2,3-dihydroxicinnamic acid + O2 -> H+ + 2-hydroxy-6-ketononatrienedioate in the cytosol. 2,3-dihydroxycinnamate 1,2-dioxygenase (EC 1.13.11.16), encoded by mhpB [ECW_m0426].
- H2O + 2-hydroxy-6-ketononatrienedioate -> Fumarate + H+ + 2-Oxopent-4-enoate in the cytosol. 2-hydroxy-6-ketononotrienedioate hydrolase (EC 3.7.1.14), encoded by mhpC [ECW_m0427].
- H2O + 2-Oxopent-4-enoate -> 4-Hydroxy-2-oxopentanoate in the cytosol. 2-oxopent-4-enoate hydratase (EC 4.2.1.80), encoded by mhpD [ECW_m0428].
- 4-Hydroxy-2-oxopentanoate -> Acetaldehyde + Pyruvate in the cytosol. 4-hydroxy-2-oxopentanoate aldolase (EC 4.1.3.39, 4.1.2.n4), encoded by mhpE [ECW_m0430].
- Acetaldehyde + H2O + NAD+ -> Acetate + 2 H+ + NADH in the cytosol. Aldehyde dehydrogenase (acetaldehyde, NAD) (EC 1.2.1.3, 1.2.1.5), encoded by puuC [ECW_m1396].
- Acetaldehyde + H2O + NADP+ -> Acetate + 2 H+ + NADPH in the cytosol. Aldehyde dehydrogenase (acetaldehyde, NADP) (EC 1.2.1.4, 1.2.1.-, 1.2.1.5), encoded by aldB [ECW_m3863].
- 2-Dehydro-3-deoxy-D-galactonate 6-phosphate <-> Glyceraldehyde 3-phosphate + Pyruvate in the cytosol. 2-dehydro-3-deoxy-6-phosphogalactonate aldolase (EC 4.1.2.21, 4.1.2.55), encoded by dgoA [ECW_m3992].
- D-Tagatose 1,6-biphosphate <-> Dihydroxyacetone phosphate + Glyceraldehyde 3-phosphate in the cytosol. Tagatose-bisphosphate aldolase (EC 4.1.2.40), encoded by (kbaZ [ECW_m3400] and kbaY [ECW_m3407]) or (gatZ [ECW_m2296] and gatY [ECW_m2297]).
- L-Fuculose 1-phosphate <-> Dihydroxyacetone phosphate + L-Lactaldehyde in the cytosol. L-fuculose 1-phosphate aldolase (EC 4.1.2.17), encoded by ygbL [ECW_m2940] or fucA [ECW_m3010].
- Glycerol 3-phosphate + NADP+ <-> Dihydroxyacetone phosphate + H+ + NADPH in the cytosol. Glycerol-3-phosphate dehydrogenase (NADP) (EC 1.1.1.94), encoded by gpsA [ECW_m3887].
- L-Rhamnulose 1-phosphate <-> Dihydroxyacetone phosphate + L-Lactaldehyde in the cytosol. Rhamnulose-1-phosphate aldolase (EC 4.1.2.19), encoded by rhaD [ECW_m4211].
- H2O + L-Lactaldehyde + NAD+ -> 2 H+ + L-Lactate + NADH in the cytosol. Lactaldehyde dehydrogenase (EC 1.2.1.22), encoded by aldA [ECW_m1544].
- H+ + L-Lactaldehyde + NADH <-> (S)-Propane-1,2-diol + NAD+ in the cytosol. Lacaldehyde reductase (S-propane-1,2-diol forming) (EC 1.1.1.77), encoded by fucO [ECW_m3009].
- Methylisocitrate <-> Pyruvate + Succinate in the cytosol. Methylisocitrate lyase (EC 4.1.3.30), encoded by prpB [ECW_m0410].
- Propanoyl-CoA + Succinate -> Propionate (n-C3:0) + Succinyl-CoA in the cytosol. Propanoyl-CoA: succinate CoA-transferase (EC 2.8.3.1), encoded by scpC [ECW_m3175].
- ATP + CoA + Propionate (n-C3:0) -> ADP + Phosphate + Propanoyl-CoA in the cytosol. Acetate-CoA ligase (ADP-forming) (EC 6.2.1.13), encoded by acs [ECW_m4435].
- H2O + Oxaloacetate + Propanoyl-CoA -> 2-Methylcitrate + CoA + H+ in the cytosol. 2-methylcitrate synthase (EC 2.3.3.5), encoded by prpC [ECW_m0411].
- 2-Methylcitrate -> Cis-2-Methylaconitate + H2O in the cytosol. 2-methylcitrate dehydratase (EC 4.2.1.79), encoded by prpD [ECW_m0412].
- Cis-2-Methylaconitate + H2O <-> Methylisocitrate in the cytosol. 2-methylisocitrate dehydratase (EC 4.2.1.99), encoded by acnB [ECW_m0115].
- Phosphate + Propanoyl-CoA -> CoA + Propanoyl phosphate in the cytosol. Phosphate acetyltransferase (EC 2.3.1.8, 2.3.1.222), encoded by pta [ECW_m2486].
- ADP + Propanoyl phosphate <-> ATP + Propionate (n-C3:0) in the cytosol. Propionate kinase (EC 2.7.2.15), encoded by tdcD [ECW_m3384].
- Succinyl-CoA -> (S)-Methylmalonyl-CoA in the cytosol. Methylmalonyl-CoA mutase, encoded by scpA [ECW_m3172].
- H+ + (S)-Methylmalonyl-CoA -> CO2 + Propanoyl-CoA in the cytosol. Methylmalonyl-CoA decarboxylase (EC 4.1.1.9, 4.1.1.41), encoded by scpB [ECW_m3174].
- Succinyl-CoA -> (R)-Methylmalonyl-CoA in the cytosol. Methylmalonyl-CoA mutase (EC 5.4.99.2), encoded by nanT [ECW_m3491].
- 3-(3-hydroxy-phenyl)propionate + H+ + NADH + O2 -> 3-(2,3-Dihydroxyphenyl)propanoate + H2O + NAD+ in the cytosol. 3-(3-hydroxy-phenyl)propionate hydroxylase (EC 1.14.13.127), encoded by mhpA [ECW_m0425].
- 3-(2,3-Dihydroxyphenyl)propanoate + O2 -> H+ + 2-Hydroxy-6-oxonona-2,4-diene-1,9-dioate in the cytosol. 2,3-dihydroxypheylpropionate 1,2-dioxygenase (EC 1.13.11.16), encoded by mhpB [ECW_m0426].
- H2O + 2-Hydroxy-6-oxonona-2,4-diene-1,9-dioate -> H+ + 2-Oxopent-4-enoate + Succinate in the cytosol. 2-hydroxy-6-ketonona-2,4-dienedioic acid hydrolase (EC 3.7.1.14), encoded by mhpC [ECW_m0427].
- D-Ribulose 5-phosphate <-> D-Arabinose 5-phosphate in the cytosol. Arabinose-5-phosphate isomerase (EC 5.3.1.13), encoded by kdsD [ECW_m3469] or gutQ [ECW_m2907].
- N-acetylmuramate 6-phosphate + H2O -> N-Acetyl-D-glucosamine 6-phosphate + D-Lactate in the cytosol. N-acetylmuramate 6-phosphate hydrolase (EC 4.2.1.126), encoded by murQ [ECW_m2656].
- N-Acetyl-D-glucosamine 6-phosphate + H2O -> Acetate + D-Glucosamine 6-phosphate in the cytosol. N-acetylglucosamine-6-phosphate deacetylase (EC 3.5.1.25), encoded by nagA [ECW_m0728].
- D-Glucosamine 6-phosphate + H2O -> D-Fructose 6-phosphate + Ammonium in the cytosol. Glucosamine-6-phosphate deaminase (EC 3.5.99.6), encoded by nagB [ECW_m0729].
- D-Fructose 6-phosphate + H2O -> D-Fructose + Phosphate in the cytosol. D-fructose 6-phosphate phosphatase, encoded by ybiV [ECW_m0880].
- ATP + D-Fructose -> ADP + D-Fructose 6-phosphate + H+ in the cytosol. Hexokinase (D-fructose:ATP) (EC 2.7.1.1, 2.7.1.4), encoded by mak [ECW_m0464].
- D-Mannitol 1-phosphate + NAD+ <-> D-Fructose 6-phosphate + H+ + NADH in the cytosol. Mannitol-1-phosphate 5-dehydrogenase (EC 1.1.1.17), encoded by mtlD [ECW_m3876].
- D-Mannose 6-phosphate <-> D-Fructose 6-phosphate in the cytosol. Mannose-6-phosphate isomerase (EC 5.3.1.8), encoded by manA [ECW_m1778].
- NAD+ + D-Sorbitol 6-phosphate <-> D-Fructose 6-phosphate + H+ + NADH in the cytosol. Sorbitol-6-phosphate dehydrogenase (EC 1.1.1.140), encoded by srlD [ECW_m2904].
- D-Glucose <-> D-Fructose in the cytosol. Xylose isomerase (EC 5.3.1.5), encoded by xylA [ECW_m3839].
- N-Acetyl-D-mannosamine 6-phosphate <-> N-Acetyl-D-glucosamine 6-phosphate in the cytosol. N-acetylmannosamine 6-phosphate epimerase (EC 5.1.3.9), encoded by nanE [ECW_m3490].
- 1,4-alpha-D-glucan -> Maltohexaose in the cytosol. Alpha-amylase, encoded by amyA [ECW_m2101].
- Maltose + Maltohexaose -> D-Glucose + Maltoheptaose in the cytosol. Amylomaltase (maltohexaose) (EC 2.4.1.25), encoded by malQ [ECW_m3674].
- Acetyl-CoA + D-Glucose <-> 6-Acetyl-D-glucose + CoA in the cytosol. D-glucose O-acetyltransferase (EC 2.3.1.79), encoded by maa [ECW_m0531].
- H2O + Maltoheptaose -> D-Glucose + Maltohexaose in the cytosol. Maltodextrin glucosidase (maltoheptaose) (EC 3.2.1.20), encoded by malZ [ECW_m0472].
- H2O + Maltohexaose -> D-Glucose + Maltopentaose in the cytosol. Maltodextrin glucosidase (maltohexaose) (EC 3.2.1.20), encoded by malZ [ECW_m0472].
- Maltose + Maltopentaose -> D-Glucose + Maltohexaose in the cytosol. Amylomaltase (maltopentaose) (EC 2.4.1.25), encoded by malQ [ECW_m3674].
- Maltohexaose + Phosphate <-> D-Glucose 1-phosphate + Maltopentaose in the cytosol. Maltodextrin phosphorylase (maltohexaose) (EC 2.4.1.1), encoded by malP [ECW_m3675].
- Maltopentaose + Phosphate <-> D-Glucose 1-phosphate + Maltotetraose in the cytosol. Maltodextrin phosphorylase (maltopentaose) (EC 2.4.1.1), encoded by malP [ECW_m3675].
- Maltoheptaose + Phosphate <-> D-Glucose 1-phosphate + Maltohexaose in the cytosol. Maltodextrin phosphorylase (maltoheptaose) (EC 2.4.1.1), encoded by malP [ECW_m3675].
- D-Glucose 1-phosphate <-> D-Glucose 6-phosphate in the cytosol. Phosphoglucomutase (EC 5.4.2.2, 5.4.2.8, 5.4.2.5), encoded by yqaB [ECW_m2889] or pgm [ECW_m0741].
- Fructoselysine Phosphate + H2O <-> D-Glucose 6-phosphate + L-Lysine in the cytosol. Fructoselysine phosphate deglycase, encoded by frlB [ECW_m3627].
- D-Glucose 6-phosphate + UDPglucose -> H+ + Alpha,alpha'-Trehalose 6-phosphate + UDP in the cytosol. Alpha,alpha-trehalose-phosphate synthase (UDP-forming) (EC 2.4.1.15), encoded by otsA [ECW_m2071].
- H2O + Alpha,alpha'-Trehalose 6-phosphate -> Phosphate + Trehalose in the cytosol. Trehalose-phosphatase (EC 3.1.3.12), encoded by otsB [ECW_m2072].
- H2O + Trehalose -> 2 D-Glucose in the cytosol. Alpha,alpha-trehalase (EC 3.2.1.28), encoded by treF [ECW_m3782].
- H2O + Alpha,alpha'-Trehalose 6-phosphate -> D-Glucose 6-phosphate + D-Glucose in the cytosol. Trehalose-6-phosphate hydrolase (EC 3.2.1.93, 3.2.1.122), encoded by treC [ECW_m4600].
- Alpha-D-Galactose 1-phosphate + UDPglucose <-> D-Glucose 1-phosphate + UDPgalactose in the cytosol. UDPglucose--hexose-1-phosphate uridylyltransferase (EC 2.7.7.12), encoded by galT [ECW_m0813].
- UDPglucose <-> UDPgalactose in the cytosol. UDPglucose 4-epimerase (EC 5.1.3.2), encoded by galE [ECW_m0814].
- Maltose + Maltotetraose -> D-Glucose + Maltopentaose in the cytosol. Amylomaltase (maltotetraose) (EC 2.4.1.25), encoded by malQ [ECW_m3674].
- H2O + Maltopentaose -> D-Glucose + Maltotetraose in the cytosol. Maltodextrin glucosidase (maltopentaose) (EC 3.2.1.20, 3.2.1.74), encoded by malZ [ECW_m0472].
- H2O + Maltotetraose -> D-Glucose + Maltotriose in the cytosol. Maltodextrin glucosidase (maltotetraose), encoded by malZ [ECW_m0472].
- Maltose + Maltotriose -> D-Glucose + Maltotetraose in the cytosol. Amylomaltase (maltotriose) (EC 2.4.1.25), encoded by malQ [ECW_m3674].
- H2O + Maltotriose -> D-Glucose + Maltose in the cytosol. Maltodextrin glucosidase (maltotriose) (EC 3.2.1.20), encoded by malZ [ECW_m0472].
- Acetyl-CoA + Maltose <-> Acetyl-maltose + CoA in the cytosol. Maltose O-acetyltransferase (EC 2.3.1.79), encoded by maa [ECW_m0531].
- 1,4-alpha-D-glucan -> Maltohexaose in the periplasm. Alpha-amylase (periplasm), encoded by malS [ECW_m3845].
- Arbutin 6-phosphate + H2O -> D-Glucose 6-phosphate + Hydroquinone in the cytosol. Arbutin 6-phosphate glucohydrolase (EC 3.2.1.86), encoded by bglA [ECW_m3154].
- N-Acetylneuraminate -> N-Acetyl-D-mannosamine + Pyruvate in the cytosol. N-Acetylneuraminate lyase (EC 4.1.3.3), encoded by nanA [ECW_m3492].
- N-Acetyl-D-mannosamine + ATP -> N-Acetyl-D-mannosamine 6-phosphate + ADP + H+ in the cytosol. N-acetyl-D-mannosamine kinase (EC 2.7.1.60), encoded by nanK [ECW_m3489].
- Adenosine + H2O -> Adenine + D-Ribose in the cytosol. Adenosine hydrolase (EC 3.2.2.8, 3.2.2.7, 3.2.2.1), encoded by rihC [ECW_m0029].
- ATP + D-Ribose -> ADP + H+ + Alpha-D-Ribose 5-phosphate in the cytosol. Ribokinase (EC 2.7.1.15), encoded by rbsK.
- Alpha-D-Ribose 1-phosphate <-> Alpha-D-Ribose 5-phosphate in the cytosol. Phosphopentomutase (EC 5.4.2.7, 5.4.2.2), encoded by yhfW [ECW_m3635] or deoB [ECW_m4745].
- H2O + Alpha-D-Ribose 5-phosphate -> Phosphate + D-Ribose in the cytosol. Ribose 5-phosphate phosphatase, encoded by ybiV [ECW_m0880].
- D-Glyceraldehyde + H+ + NADH <-> Glycerol + NAD+ in the cytosol. Alcohol dehydrogenase (glycerol) (EC 1.1.1.72, 1.1.1.21), encoded by frmA [ECW_m0434].
- ATP + Glycerol -> ADP + Glycerol 3-phosphate + H+ in the cytosol. Glycerol kinase (EC 2.7.1.30), encoded by glpK [ECW_m4278].
- Glycerol 3-phosphate + H2O -> Glycerol + Phosphate in the cytosol. Glycerol-3-phosphatase (EC 3.1.3.2, 3.1.3.21), encoded by ybiV [ECW_m0880].
- Glycerol + NAD+ -> Dihydroxyacetone + H+ + NADH in the cytosol. Glycerol dehydrogenase (EC 1.1.1.6), encoded by gldA [ECW_m4302].
- Dihydroxyacetone + Phosphoenolpyruvate -> Dihydroxyacetone phosphate + Pyruvate in the cytosol. Dihydroxyacetone phosphotransferase (EC 2.7.1.121), encoded by dhaK [ECW_m1286] and dhaL [ECW_m1285] and dhaM [ECW_m1284] and ptsH [ECW_m2644] and ptsI [ECW_m2645].
- H2O + NAD+ + Phenylacetaldehyde <-> 2 H+ + NADH + Phenylacetic acid in the cytosol. Aldehyde dehydrogenase (phenylacetaldehyde, NAD) (EC 1.2.1.5, 1.2.1.39), encoded by feaB [ECW_m1519].
- ATP + CoA + Phenylacetic acid -> AMP + Phenylacetyl-CoA + Diphosphate in the cytosol. Phenylacetate-CoA ligase (EC 6.2.1.30), encoded by paaF [ECW_m1532].
- H+ + NADPH + O2 + Phenylacetyl-CoA -> H2O + NADP+ + Ring 1,2-epoxyphenylacetyl-CoA in the cytosol. Ring 1,2-phenylacetyl-CoA epoxidase (NADPH), encoded by paaG [ECW_m1522] and paaH [ECW_m1523] and paaI [ECW_m1524] and paaJ [ECW_m1525] and paaK [ECW_m1526].
- Ring 1,2-epoxyphenylacetyl-CoA <-> 2-oxepin-2(3H)-ylideneacetyl-CoA in the cytosol. Ring 1,2-epoxyphenylacetyl-CoA isomerase (oxepin-CoA forming), encoded by paaB [ECW_m1528].
- 2-oxepin-2(3H)-ylideneacetyl-CoA + 2 H2O + NADP+ -> 3-oxo-5,6-dehydrosuberyl-CoA + 2 H+ + NADPH in the cytosol. Oxepin-CoA hydrolase/ 3-oxo-5,6-dehydrosuberyl-CoA semialdehyde dehydrogenase (NADP+), encoded by paaN [ECW_m1521].
- 3-oxo-5,6-dehydrosuberyl-CoA + CoA -> 2,3-dehydroadipyl-CoA + Acetyl-CoA in the cytosol. 3-oxo-5,6-dehydrosuberyl-CoA thiolase (EC 2.3.1.223), encoded by paaB [ECW_m1528] and paaE [ECW_m1531].
- 2,3-dehydroadipyl-CoA + H2O <-> (3S)-3-Hydroxyadipyl-CoA in the cytosol. 2,3-dehydroadipyl-CoA hydratase (EC 4.2.1.17), encoded by paaA [ECW_m1527].
- (3S)-3-Hydroxyadipyl-CoA + NAD+ <-> H+ + NADH + 3-Oxoadipyl-CoA in the cytosol. 3-hydroxyadipyl-CoA dehydrogenase (NAD+) (EC 1.1.1.35, 1.1.1.157), encoded by paaC [ECW_m1529].
- CoA + 3-Oxoadipyl-CoA -> Acetyl-CoA + Succinyl-CoA in the cytosol. 3-oxoadipyl-CoA thiolase (EC 2.3.1.16, 2.3.1.174), encoded by paaE [ECW_m1531].
- H2O + NADP+ + Propanal -> 2 H+ + NADPH + Propionate (n-C3:0) in the cytosol. Aldehyde dehydrogenase (propanal, NADP), encoded by aldB [ECW_m3863].
- Butanal + H2O + NAD+ -> Butyrate (n-C4:0) + 2 H+ + NADH in the cytosol. Aldehyde dehydrogenase (butanal, NAD), no gene assigned.
- Allantoate + 2 H2O + 2 H+ -> CO2 + 2 Ammonium + (-)-Ureidoglycolate in the cytosol. Allantoate amidohydrolase (EC 3.5.3.9), encoded by allC [ECW_m0587].
- NAD+ + (-)-Ureidoglycolate -> H+ + NADH + Oxalureate in the cytosol. Ureidoglycolate dehydrogenase (EC 1.1.1.154, 1.1.1.350), encoded by allD [ECW_m0588].
- D-Altronate -> 2-Dehydro-3-deoxy-D-gluconate + H2O in the cytosol. Altronate hydrolase (EC 4.2.1.7), encoded by uxaA [ECW_m3358].
- 2-Dehydro-3-deoxy-D-gluconate + ATP -> 2-Dehydro-3-deoxy-D-gluconate 6-phosphate + ADP + H+ in the cytosol. 2-dehydro-3-deoxygluconokinase (EC 2.7.1.45, 2.7.1.178), encoded by kdgK [ECW_m3789].
- Trans-Cinnamate + H+ + NADH + O2 -> Cis-3-(3-carboxyethenyl)-3,5-cyclohexadiene-1,2-diol + NAD+ in the cytosol. Cinnamate dioxygenase (EC 1.14.12.19), encoded by hcaE [ECW_m2764] and hcaF [ECW_m2765] and hcaC [ECW_m2766] and hcaD [ECW_m2768].
- Cis-3-(3-carboxyethenyl)-3,5-cyclohexadiene-1,2-diol + NAD+ -> 2,3-dihydroxicinnamic acid + H+ + NADH in the cytosol. 2,3-dihydroxycinnamate dehydrogenase (EC 1.3.1.87), encoded by hcaB [ECW_m2767].
- L-Arabinose <-> L-Ribulose in the cytosol. L-arabinose isomerase (EC 5.3.1.4, 5.3.1.5), encoded by araA [ECW_m0060].
- ATP + L-Ribulose -> ADP + H+ + L-Ribulose 5-phosphate in the cytosol. L-ribulokinase (L-ribulose) (EC 2.7.1.16), encoded by araB [ECW_m0061].
- L-Ribulose 5-phosphate <-> D-Xylulose 5-phosphate in the cytosol. L-ribulose-phosphate 4-epimerase (EC 5.1.3.4), encoded by ulaF [ECW_m4560] or sgbE [ECW_m3857] or araD [ECW_m0059].
- Cytidine + H2O -> Cytosine + D-Ribose in the cytosol. Cytidine hydrolase (EC 3.2.2.3, 3.2.2.8), encoded by rihB [ECW_m2363] or rihA [ECW_m0705] or rihC [ECW_m0029].
- 2,3-diaminopropionate + H2O -> 2 Ammonium + Pyruvate in the cytosol. 2,3-diaminopropionate amonnia lyase (EC 4.3.1.15), encoded by ygeX [ECW_m3124].
- Diacetylchitobiose-6-phosphate + H2O -> N-Acetyl-D-glucosamine 6-phosphate + N-Acetyl-D-glucosamine in the cytosol. Diacetylchitobiose-6-phosphate hydrolase, encoded by chbF [ECW_m1903].
- 2,5-diketo-D-gluconate + H+ + NADPH -> 2-Dehydro-L-gulonate + NADP+ in the cytosol. 2,5-diketo-D-gluconate reductase, encoded by dkgB [ECW_m0204] or dkgA [ECW_m3283].
- 2-Dehydro-L-gulonate + H+ + NADH -> D-Gluconate + NAD+ in the cytosol. 2-Dehydro-L-gulonate reductase to gluconate (NADH), encoded by ghrB [ECW_m3825].
- 5-Dehydro-D-gluconate + H+ + NADPH <-> D-Gluconate + NADP+ in the cytosol. 5-dehydro-D-gluconate reductase (EC 1.1.1.69), encoded by idnO [ECW_m4626].
- ATP + D-Gluconate -> 6-Phospho-D-gluconate + ADP + H+ in the cytosol. Gluconokinase (EC 2.7.1.12), encoded by idnK [ECW_m4628] or gntK [ECW_m3696].
- 2-Dehydro-L-gulonate + H+ + NADPH -> D-Gluconate + NADP+ in the cytosol. 2-Dehydro-L-gulonate reductase to gluconate (NADPH), encoded by ghrB [ECW_m3825].
- 2-Dehydro-L-gulonate + H+ + NADH -> L-Idonate + NAD+ in the cytosol. 2-dehydro-L-gulonate reductase (NADH), encoded by ghrB [ECW_m3825].
- 5-Dehydro-D-gluconate + H+ + NADH <-> L-Idonate + NAD+ in the cytosol. L-idonate 5-dehydrogenase (EC 1.1.1.264, 1.1.1.366), encoded by idnD [ECW_m4627].
- 2-Dehydro-L-gulonate + H+ + NADPH -> L-Idonate + NADP+ in the cytosol. 2-dehydro-L-gulonate reductase (NADPH), encoded by ghrB [ECW_m3825].
- 2,5-diketo-D-gluconate + H+ + NADH -> 5-Dehydro-D-gluconate + NAD+ in the cytosol. 2,5-diketo-D-gluconate reductase (NADH), encoded by ghrB [ECW_m3825].
- 5-Dehydro-D-gluconate + H+ + NADPH -> L-Idonate + NADP+ in the cytosol. L-indonate 5-dehydrogenase (NADP) (EC 1.1.1.264), encoded by idnD [ECW_m4627].
- 2,5-diketo-D-gluconate + H+ + NADPH -> 5-Dehydro-D-gluconate + NADP+ in the cytosol. 2,5-diketo-D-gluconate reductase (NADPH) (EC 1.1.1.215), encoded by ghrB [ECW_m3825].
- 2,3-Dioxo-L-gulonate + H+ + NADH -> 3-Dehydro-L-gulonate + NAD+ in the cytosol. 2,3 dioxo-L-gulonate reductase (EC 1.1.1.130), encoded by yiaK [ECW_m3849].
- 3-Dehydro-L-gulonate + ATP -> 3-keto-L-gulonate-6-phosphate + ADP + H+ in the cytosol. 3-keto-L-gulonate kinase (EC 2.7.1.53), encoded by lyxK [ECW_m3854].
- 3-keto-L-gulonate-6-phosphate + H+ -> CO2 + L-Xylulose 5-phosphate in the cytosol. 3-keto-L-gulonate 6-phosphate decarboxylase (EC 4.1.1.85), encoded by ulaD [ECW_m4558] or sgbH [ECW_m3855].
- L-Xylulose 5-phosphate -> L-Ribulose 5-phosphate in the cytosol. L-xylulose 5-phosphate 3-epimerase (EC 5.-.-.-, 5.1.3.22), encoded by ulaE [ECW_m4559].
- D-tartrate -> H2O + Oxaloacetate in the cytosol. D(-)-tartrate dehydratase (EC 4.2.1.81), encoded by fumA [ECW_m1777].
- 6,7-Dihydropteridine + 3 H+ + NADPH -> NADP+ + 5,6,7,8-tetrahydropteridine in the cytosol. Dihydropteridine reductase (EC 1.5.1.34), encoded by nfsB [ECW_m0630]. Closed in the default model.
- 6,7-Dihydropteridine + 3 H+ + NADH -> NAD+ + 5,6,7,8-tetrahydropteridine in the cytosol. Dihydropteridine reductase (NADH) (EC 1.5.1.34), encoded by nfsB [ECW_m0630]. Closed in the default model.
- L-ascorbate-6-phosphate + H2O -> 3-keto-L-gulonate-6-phosphate + H+ in the cytosol. L-ascorbate 6-phosphate lactonase (EC 3.1.1.-), encoded by ulaG [ECW_m4554].
- L-Fucose <-> L-fuculose in the cytosol. L-fucose isomerase (EC 5.3.1.3), encoded by fucI [ECW_m3012].
- ATP + L-fuculose -> ADP + L-Fuculose 1-phosphate + H+ in the cytosol. L-fuculokinase (EC 2.7.1.51), encoded by fucK [ECW_m3013].
- D-Galactarate -> 5-Dehydro-4-deoxy-D-glucarate + H2O in the cytosol. Galactarate dehydratase (EC 4.2.1.42), encoded by garD [ECW_m3396].
- 5-Dehydro-4-deoxy-D-glucarate -> 2-Hydroxy-3-oxopropanoate + Pyruvate in the cytosol. 5-dehydro-4-deoxyglucarate aldolase (EC 4.1.2.20), encoded by garL [ECW_m3394].
- Hydroxypyruvate <-> 2-Hydroxy-3-oxopropanoate in the cytosol. Hydroxypyruvate isomerase (EC 5.3.1.22), encoded by hyi [ECW_m0580].
- 2-Hydroxy-3-oxopropanoate + H+ + NADH <-> (R)-Glycerate + NAD+ in the cytosol. Tartronate semialdehyde reductase (EC 1.1.1.60), encoded by glxR [ECW_m0581] or garR [ECW_m3393].
- L-Galactonate + NAD+ -> H+ + NADH + D-Tagaturonate in the cytosol. L-galactonate oxidoreductase (EC 1.1.1.), encoded by yjjN [ECW_m4718].
- D-Galacturonate <-> D-Tagaturonate in the cytosol. Glucuronate isomerase (D-galacturonate) (EC 5.3.1.12), encoded by uxaC [ECW_m3359].
- D-Altronate + NAD+ <-> H+ + NADH + D-Tagaturonate in the cytosol. Tagaturonate reductase (EC 1.1.1.58), encoded by uxaB [ECW_m1650].
- D-Galactonate -> 2-Dehydro-3-deoxy-D-galactonate + H2O in the cytosol. Galactonate dehydratase (EC 4.2.1.140, 4.2.1.6), encoded by dgoD [ECW_m3991].
- 2-Dehydro-3-deoxy-D-galactonate + ATP -> 2-Dehydro-3-deoxy-D-galactonate 6-phosphate + ADP + H+ in the cytosol. 2-dehydro-3-deoxygalactonokinase (EC 2.7.1.58, 2.7.1.178), encoded by dgoK [ECW_m3993].
- Glycerol 2-phosphate + H2O -> Glycerol + Phosphate in the cytosol. Glycerol-2-phosphate phosphatase (EC 3.1.3.19), encoded by suhB [ECW_m2759].
- Glycerol 2-phosphate + H2O -> Glycerol + Phosphate in the periplasm. Glycerol 2-phosphate phosphatase (periplasmic) (EC 3.1.3.19), encoded by aphA [ECW_m4420].
- Beta D-Galactose -> D-Galactose in the periplasm. Aldose-1-epimerase (EC 5.1.3.3), encoded by galM [ECW_m0811].
- H2O + Melibiose -> D-Galactose + D-Glucose in the cytosol. A-galactosidase (melibiose) (EC 3.2.1.22), encoded by melA [ECW_m4479].
- ATP + D-Galactose <-> ADP + Alpha-D-Galactose 1-phosphate + H+ in the cytosol. Galactokinase (EC 2.7.1.6), encoded by wcaK [ECW_m2202] or galK [ECW_m0812].
- D-Glucarate -> 5-Dehydro-4-deoxy-D-glucarate + H2O in the cytosol. Glucarate dehydratase (EC 4.2.1.40), encoded by gudX [ECW_m2997] or gudD [ECW_m2996].
- Galactitol 1-phosphate + NAD+ <-> H+ + NADH + D-Tagatose 6-phosphate in the cytosol. Galactitol-1-phosphate dehydrogenase (EC 1.1.1.251), encoded by gatD [ECW_m2292].
- ATP + D-Tagatose 6-phosphate -> ADP + H+ + D-Tagatose 1,6-biphosphate in the cytosol. Phosphofructokinase (EC 2.7.1.11, 2.7.1.144, 2.7.1.56), encoded by pfkA [ECW_m4268].
- D-Glucuronate <-> D-Fructuronate in the cytosol. Glucuronate isomerase (D-glucuronate) (EC 5.3.1.12), encoded by uxaC [ECW_m3359].
- D-Mannonate + NAD+ <-> D-Fructuronate + H+ + NADH in the cytosol. Mannonate oxidoreductase (EC 1.1.1.57), encoded by uxuB [ECW_m4680].
- H+ + Hydroxypyruvate + NADH -> (R)-Glycerate + NAD+ in the cytosol. Hydroxypyruvate reductase (NADH) (EC 1.1.1.26, 1.1.1.29, 1.1.1.81), encoded by ghrA [ECW_m1141] or ghrB [ECW_m3825].
- H+ + Hydroxypyruvate + NADPH -> (R)-Glycerate + NADP+ in the cytosol. Hydroxypyruvate reductase (NADPH) (EC 1.1.1.79, 1.1.1.81), encoded by ghrA [ECW_m1141] or ghrB [ECW_m3825].
- ATP + D-Fructose 1-phosphate -> ADP + D-Fructose 1,6-bisphosphate + H+ in the cytosol. Fructose-1-phosphate kinase (EC 2.7.1.56), encoded by fruK [ECW_m2369].
- Psicoselysine <-> Fructoselysine in the cytosol. Fructoselysine 3-epimerase, encoded by frlC [ECW_m3628].
- ATP + Fructoselysine -> ADP + Fructoselysine Phosphate + H+ in the cytosol. Fructoselysine Kinase, encoded by frlD [ECW_m3629].
- H2O + Lactose -> D-Galactose + D-Glucose in the cytosol. B-galactosidase (EC 3.2.1.23, 3.2.1.108), encoded by lacZ [ECW_m0422].
- H2O + Lactose -> D-Galactose + D-Glucose in the periplasm. B-galactosidase (EC 3.2.1.23, 3.2.1.108), encoded by bglX [ECW_m2334].
- D-Mannonate -> 2-Dehydro-3-deoxy-D-gluconate + H2O in the cytosol. D-mannonate hydrolyase (EC 4.2.1.8), encoded by uxuA [ECW_m4679].
- L-Lyxose -> L-Xylulose in the cytosol. Lyxose isomerase (EC 5.3.1.-), encoded by rhaA [ECW_m4212].
- ATP + L-Xylulose -> ADP + H+ + L-Xylulose 5-phosphate in the cytosol. L-xylulokinase (EC 2.7.1.53), encoded by araB [ECW_m0061] or lyxK [ECW_m3854].
- D-Malate + NAD+ -> CO2 + NADH + Pyruvate in the cytosol. Malate decarboxylating oxidoreductase (decarboxylating) (EC 1.1.1.83), encoded by yeaU [ECW_m1969].
- 2-Oxobutanoate + CoA -> Formate + Propanoyl-CoA in the cytosol. 2-Oxobutanoate formate lyase (EC 2.3.1.54), encoded by ((pflA [ECW_m1012] and pflB [ECW_m1013]) and yfiD [ECW_m2808]) or (pflA [ECW_m1012] and pflB [ECW_m1013]) or (pflA [ECW_m1012] and tdcE [ECW_m3383]).
- Formyl-CoA(4-) + Oxalate <-> Formate + Oxalyl-CoA in the cytosol. Formyl-CoA Transferase (EC 2.8.3.16), encoded by frc [ECW_m2607].
- H+ + Oxalyl-CoA -> CO2 + Formyl-CoA(4-) in the cytosol. Oxalyl-CoA decarboxylase (EC 4.1.1.8), encoded by oxc [ECW_m2606].
- H2O + 2(alpha-D-Mannosyl-6-phosphate)-D-glycerate -> (R)-Glycerate + D-Mannose 6-phosphate in the cytosol. 2-O-alpha-mannosyl-6-phosphate-D-glycerate hydrolase (EC 3.2.1.170), encoded by mngB [ECW_m0786].
- H2O + D-Mannose 6-phosphate -> D-Mannose + Phosphate in the cytosol. Mannose 6-phosphate phosphatase, encoded by ybiV [ECW_m0880].
- ATP + D-Mannose -> ADP + H+ + D-Mannose 6-phosphate in the cytosol. Hexokinase (D-mannose:ATP) (EC 2.7.1.1, 2.7.1.7), no gene assigned.
- D-Mannose 1-phosphate <-> D-Mannose 6-phosphate in the cytosol. Phosphomannomutase (EC 5.4.2.8), encoded by cpsG [ECW_m2205].
- 2-Phosphoglycolate + H2O -> Glycolate + Phosphate in the cytosol. Phosphoglycolate phosphatase (EC 3.1.3.18), encoded by gph [ECW_m3640].
- Glycolate + Ubiquinone-8 -> Glyoxylate + Ubiquinol-8 in the cytosol. Glycolate oxidase, encoded by glcD [ECW_m3246] and glcF [ECW_m3244] and glcE [ECW_m3245].
- Glycolate + Menaquinone 8 -> Glyoxylate + Menaquinol 8 in the cytosol. Glycolate oxidase, encoded by glcD [ECW_m3246] and glcF [ECW_m3244] and glcE [ECW_m3245].
- 2-Demethylmenaquinone 8 + Glycolate -> 2-Demethylmenaquinol 8 + Glyoxylate in the cytosol. Glycolate oxidase, encoded by glcD [ECW_m3246] and glcF [ECW_m3244] and glcE [ECW_m3245].
- 6 H2O + Myo-Inositol hexakisphosphate -> Myo-Inositol + 6 Phosphate in the periplasm. Phytase (periplasm), encoded by appA [ECW_m1091].
- 2-Deoxy-D-ribose 1-phosphate <-> 2-Deoxy-D-ribose 5-phosphate in the cytosol. Phosphopentomutase 2 (deoxyribose) (EC 5.4.2.7), encoded by deoB [ECW_m4745].
- 2-Deoxy-D-ribose 5-phosphate -> Acetaldehyde + Glyceraldehyde 3-phosphate in the cytosol. Deoxyribose-phosphate aldolase (EC 4.1.2.4), encoded by deoC [ECW_m4743].
- H+ + NADH + O2 + Phenylpropanoate -> Cis-3-(3-carboxyethyl)-3,5-cyclohexadiene-1,2-diol + NAD+ in the cytosol. Phenylpropanoate Dioxygenase (EC 1.14.12.19), encoded by hcaE [ECW_m2764] and hcaF [ECW_m2765] and hcaC [ECW_m2766] and hcaD [ECW_m2768].
- Cis-3-(3-carboxyethyl)-3,5-cyclohexadiene-1,2-diol + NAD+ -> 3-(2,3-Dihydroxyphenyl)propanoate + H+ + NADH in the cytosol. 2,3-dihydroxyphenylpropionate dehydrogenase (EC 1.3.1.87), encoded by hcaB [ECW_m2767].
- ATP + Alpha-D-Ribose 1-phosphate -> ADP + H+ + D-Ribose 1,5-bisphosphate in the cytosol. Ribose 1-phosphokinase, no gene assigned.
- ATP + D-Ribose 1,5-bisphosphate -> ADP + 5-Phospho-alpha-D-ribose 1-diphosphate in the cytosol. Ribose-1,5-bisphosphokinase (EC 2.7.4.23), encoded by phnN [ECW_m4455].
- H2O + Alpha-D-Ribose 5-phosphate -> Phosphate + D-Ribose in the periplasm. Ribose 5-phosphate phosphatase, encoded by aphA [ECW_m4420].
- L-Rhamnose <-> L-Rhamnulose in the cytosol. L-rhamnose isomerase (EC 5.3.1.14), encoded by rhaA [ECW_m4212].
- ATP + L-Rhamnulose -> ADP + H+ + L-Rhamnulose 1-phosphate in the cytosol. Rhamnulokinase (EC 2.7.1.5), encoded by rhaB [ECW_m4213].
- 2-Oxoglutarate + O2 + Taurine -> Aminoacetaldehyde + CO2 + H+ + Sulfite + Succinate in the cytosol. Taurine dioxygenase (EC 1.14.11.17), encoded by tauD [ECW_m0442].
- L-tartrate -> H2O + Oxaloacetate in the cytosol. L(+)-tartrate dehydratase (EC 4.2.1.32), encoded by ttdA [ECW_m3328] and ttdB [ECW_m3329].
- H2O + Trehalose -> 2 D-Glucose in the periplasm. Alpha,alpha-trehalase (periplasm) (EC 3.2.1.28), encoded by treA [ECW_m1283].
- H2O + UDPgalactose -> Alpha-D-Galactose 1-phosphate + 2 H+ + UMP in the periplasm. UDPgalactose pyrophosphohydrolase (EC 3.6.1.45), encoded by ushA [ECW_m0552].
- Alpha-D-Galactose 1-phosphate + H2O -> D-Galactose + Phosphate in the periplasm. D-galactose 1-phosphatase (EC 3.1.3.94), encoded by agp [ECW_m1112].
- H2O + UDPglucose -> D-Glucose 1-phosphate + 2 H+ + UMP in the periplasm. UDPglucose pyrophosphohydrolase (EC 3.6.1.8, 3.6.1.45, 3.6.1.9), encoded by ushA [ECW_m0552].
- H2O + UDP-D-glucuronate -> D-Glucuronate 1-phosphate + 2 H+ + UMP in the periplasm. UDP-D-glucuronate pyrophosphohydrolase (periplasm), encoded by ushA [ECW_m0552].
- D-Glucuronate 1-phosphate + H2O -> D-Glucuronate + Phosphate in the periplasm. Glucuronate 1-phosphate phosphatase (periplasm), no gene assigned.
- H2O + UDP-N-acetyl-D-galactosamine -> N-Acetyl-D-galactosamine 1-phosphate + 2 H+ + UMP in the periplasm. UDP-N-acetyl-D-galactosamine pyrophosphohydrolase (periplasm) (EC 3.6.1.45), encoded by ushA [ECW_m0552].
- N-Acetyl-D-galactosamine 1-phosphate + H2O -> N-Acetyl-D-galactosamine + Phosphate in the periplasm. N-acetyl-D-galactosamine 1-phosphatase (periplasm) (EC 3.1.3.10), no gene assigned.
- H2O + UDP-N-acetyl-D-glucosamine -> N-Acetyl-D-glucosamine 1-phosphate + 2 H+ + UMP in the periplasm. UDP-N-acetyl-D-glucosamine pyrophosphohydrolase (periplasm) (EC 3.6.1.45), encoded by ushA [ECW_m0552].
- N-Acetyl-D-glucosamine 1-phosphate + H2O -> N-Acetyl-D-glucosamine + Phosphate in the periplasm. N-acetyl-D-glucosamine 1-phosphatase (periplasm) (EC 3.1.3.10), no gene assigned.
- H2O + Uridine -> D-Ribose + Uracil in the cytosol. Uridine hydrolase (EC 3.2.2.3), encoded by rihB [ECW_m2363] or rihA [ECW_m0705] or rihC [ECW_m0029].
- D-Xylose <-> D-Xylulose in the cytosol. Xylose isomerase (EC 5.3.1.5), encoded by xylA [ECW_m3839].
- ATP + D-Xylulose -> ADP + H+ + D-Xylulose 5-phosphate in the cytosol. Xylulokinase (EC 2.7.1.17), encoded by araB [ECW_m0061] or xylB [ECW_m3838].
- ATP + D-Tagatose-1-phosphate -> ADP + H+ + D-Tagatose 1,6-biphosphate in the cytosol. D Tagatose 1 phosphate kinase, encoded by pfkB [ECW_m1892].
- Chitobiose-6-phosphate + H2O -> N-Acetyl-D-glucosamine 6-phosphate + N-Acetyl-D-glucosamine in the cytosol. Chitobiose-6-phosphate hydrolase, encoded by trxB [ECW_m0998]. Closed in the default model.
- 2-Hydroxyhepta-2-4-dienedioate + H2O -> 2,4-Dihydroxyhept-2-enedioate in the cytosol. 2hh24dd hydratase, encoded by yegU [ECW_m2300].
- 2-Hydroxyhepta-2-4-dienedioate + H2O <-> 2,4-Dihydroxyhept-2-enedioate in the cytosol. 2hh24dd hydratase, encoded by yegU [ECW_m2300].
- Cellobiose 6 phosphate -> D-Glucose 6-phosphate + D-Glucose in the cytosol. Cellobiose hydrolase (EC 3.2.1.86), encoded by bcgA [ECW_m1662].
- Cellobiose -> 2 D-Glucose in the cytosol. Cellobiose hydrolase (EC 3.2.1.21, 3.2.1.74), encoded by bcgA [ECW_m1662].
- D Arabinose <-> D-Ribulose in the cytosol. L-fucose isomerase (EC 5.3.1.3), encoded by mutS [ECW_m2935].
- N Acetyl D galactosamine 6 phosphate -> D-Tagatose 6-phosphate in the cytosol. Galactosamine-6-phosphate isomerase, encoded by agaI [ECW_m3411].
- H2O + Sucrose -> D-Fructose + D-Glucose in the cytosol. Sucrose hydrolyzing enzyme (EC 3.2.1.26, 3.2.1.10, 2.4.1.9, 2.4.1.10, 3.2.1.48, 3.2.1.20, 2.4.1.4), encoded by cobU [ECW_m2165].
- H2O + Salicin -> 2-(Hydroxymethyl)phenol + D-Glucose in the cytosol. Salicin hydrolase (EC 3.2.1.21), encoded by bcgA [ECW_m1662].
- Gamma-glutamyl-gamma-butyraldehyde + H2O + NADP+ <-> Gamma-glutamyl-gamma aminobutyric acid + 2 H+ + NADPH in the cytosol. Gamma-glutamyl-gamma aminobutyric acid dehydrogenase (EC 1.2.1.-), encoded by puuC [ECW_m1396].
- Gamma-glutamyl-gamma aminobutyric acid + H2O -> 4-Aminobutanoate + L-Glutamate in the cytosol. Gamma-glutamyl-gamma-aminobutyric acid hydrolase (EC 3.5.1.94), encoded by puuB [ECW_m1394].
- ATP + L-Glutamate + Putrescine -> ADP + Gamma-glutamyl-putrescine + H+ + Phosphate in the cytosol. Gamma glutamyl putrescine synthase (EC 6.3.1.11), encoded by puuA [ECW_m1393].
- Gamma-glutamyl-putrescine + H2O + O2 -> Gamma-glutamyl-gamma-butyraldehyde + Hydrogen peroxide + Ammonium in the cytosol. Gamma glutamyl putrescine oxidase, encoded by puuD [ECW_m1397].

Subsystem: Alternate Carbon Metabolism